Pathway figure: Complement system activation and its role in neurodegenerative and other chronic diseases
Paper: Redox Regulation of Complement Pathway Activation in Aging and Related Diseases. Shirin Ferdowsi, et al. Antioxidants (Basel). 2026 Jan;15(1). PMC12838198, F6

Caption: Schematic overview of complement system activation and its role in neurodegenerative and other chronic diseases. The figure illustrates the classical pathway of complement activation and its downstream effects, linking this complement activation to several disease states, including: Alzheimer’s disease, associated with oxidative stress, tau protein tangles, and disintegrating microtubules, cardiovascular disease, macular degeneration, and osteoarthritis
